Protein: MAT2A (methionine adenosyltransferase 2A)
Species: Homo sapiens
Database: PhosphoSitePlus regulatory sites
Protein type: Amino Acid Metabolism - cysteine and methionine; EC 2.5.1.6; Other Amino Acids Metabolism - selenoamino acid; Transferase
UniProt: P31153

Modified sites with a known effect (4):
- K81 acetylation: RAAVDYQkVVREAVK | domain S-AdoMet_synt_N | function: protein degradation; ubiquitination; methylation | process: carcinogenesis, inhibited; cell growth, inhibited | note: decreased gobal methylation | PMID 25925782
- K340 sumoylation: FHYGTSQkSERELLE | domain S-AdoMet_synt_C | function: protein stabilization; molecular association, regulation | process: cell growth, induced; apoptosis, inhibited; transcription, induced | protein binding: Bcl-2 (induced) | other binding: DNA (induced) | PMID 26416353
- K368 sumoylation: VRDLDLKkPIYQRTA | domain S-AdoMet_synt_C | function: protein stabilization; molecular association, regulation | process: cell growth, induced; apoptosis, inhibited; transcription, induced | protein binding: Bcl-2 (induced) | other binding: DNA (induced) | PMID 26416353
- K394 sumoylation: WEVPKKLkY______ | function: protein stabilization; molecular association, regulation | process: cell growth, induced; apoptosis, inhibited; transcription, induced | protein binding: Bcl-2 (induced) | other binding: DNA (induced) | PMID 26416353
